Cacodylic Acid
Caenorhabditis elegans, Comparative Toxicogenomics Database, MeSH D002101

Cacodylic Acid results in increased activity of protein:
- ctl-2 (PMID 35782638)

Effects on cell and tissue processes:
- Cacodylic Acid affects glutathione metabolic process, in Body Regions (PMID 35782638)
- [Cacodylic Acid affects glutathione metabolic process] which affects the abundance of Glutathione, in Body Regions (PMID 35782638)
- Cacodylic Acid results in decreased glutathione transferase activity, in Body Regions (PMID 35782638)
- Cacodylic Acid results in decreased growth, in Body Regions (PMID 35782638)
- Cacodylic Acid results in increased lipid oxidation, in Body Regions (PMID 35782638)
- [Cacodylic Acid results in increased lipid oxidation] which results in increased abundance of Malondialdehyde, in Body Regions (PMID 35782638)
- Cacodylic Acid results in decreased multicellular organismal reproductive process, in Body Regions (PMID 35782638)
- Cacodylic Acid affects protein sulfhydration, in Body Regions (PMID 35782638)
- Cacodylic Acid affects reactive oxygen species metabolic process, in Body Regions (PMID 35782638)
- [Cacodylic Acid affects reactive oxygen species metabolic process] which results in increased abundance of Reactive Oxygen Species, in Body Regions (PMID 35782638)
